CPD-12088 (cpd23228) in ModelSEED biochemistry

formula C24H33N4O10PR2S2, charge 0; SMILES *[NH2+][C@@H](COP(=O)([O-])OCC(C)(C)[C@@H](O)C(=O)NCCC(=O)NCCSC(=O)C1CSC(c2ccccc2O)=N1)C(*)=O

Synonyms: hydroxyphenyl-thiazolinyl-PchE; hydroxyphenyl-thiazolinyl-[PchE non-ribosomal peptide synthase]

MetaCyc CPD-12088, hydroxyphenyl-thiazolinyl-PchE

Formed in:
- CPD-12086 <=> H2O + H+ + CPD-12088 (rxn21411)
- Salicyl-L-cysteinyl-PchE <=> H2O + CPD-12088 (rxn47725)
Consumed in:
- CPD-12087 + CPD-12088 <=> H2O + H+ + CPD-12089 + PchE (rxn21412)